MNXR171889: reaction in the MetaNetX namespace

Reaction: GDP (MNXM1103285) + H(+) (MNXM1) + beta-D-galactosyl-(1->3)-[alpha-L-fucosyl-(1->4)]-N-acetyl-D-glucosamine (MNXM43902) = beta-D-galactosyl-(1->3)-N-acetyl-D-glucosamine (MNXM1106995) + GDP-beta-L-fucose (MNXM1364176)
Mass and charge balanced.
Compounds:
- GDP (MNXM1103285; chebi:58189), C10H12N5O11P2, charge -3, SMILES NC1=NC2=C(N=CN2[C@@H]2O[C@H](COP(=O)([O-])OP(=O)([O-])[O-])[C@@H](O)[C@H]2O)C(=O)N1
- H(+) (MNXM1; mnx:PROTON), H, charge 1, SMILES [H+]
- beta-D-galactosyl-(1->3)-[alpha-L-fucosyl-(1->4)]-N-acetyl-D-glucosamine (MNXM43902; chebi:62265), C20H35NO15, charge 0, SMILES CC(=O)N[C@H]1C(O)O[C@H](CO)[C@@H](O[C@@H]2O[C@@H](C)[C@@H](O)[C@@H](O)[C@@H]2O)[C@@H]1O[C@@H]1O[C@H](CO)[C@H](O)[C@H](O)[C@H]1O
- beta-D-galactosyl-(1->3)-N-acetyl-D-glucosamine (MNXM1106995; chebi:27707), C14H25NO11, charge 0, SMILES CC(=O)N[C@H]1C(O)O[C@H](CO)[C@@H](O)[C@@H]1O[C@@H]1O[C@H](CO)[C@H](O)[C@H](O)[C@H]1O
- GDP-beta-L-fucose (MNXM1364176; chebi:57273), C16H23N5O15P2, charge -2, SMILES C[C@@H]1O[C@H](OP(=O)([O-])OP(=O)([O-])OC[C@H]2O[C@@H](N3C=NC4=C3N=C(N)NC4=O)[C@H](O)[C@@H]2O)[C@@H](O)[C@H](O)[C@@H]1O

The same reaction in each source database:
- Rhea 62844: beta-D-galactosyl-(1->3)-N-acetyl-D-glucosamine + GDP-beta-L-fucose = beta-D-galactosyl-(1->3)-[alpha-L-fucosyl-(1->4)]-N-acetyl-D-glucosamine + GDP + H(+)
